A KEGG ortholog group

Reactions catalysed:
- CO2 + Hydrogen <=> Formate (R12754)

Pathways:
- Methane metabolism (map00680)
- Carbon fixation pathways in prokaryotes (map00720)
- Carbon metabolism (map01200)

Modules:
- Reductive acetyl-CoA pathway (Wood-Ljungdahl pathway) (M00377)

The ortholog described above: FeS-containing electron transfer protein
KEGG ortholog K25124
Symbol: hycB

Cross-references:
- COG: COG1142

References:
- Poehlein A et al. An ancient pathway combining carbon dioxide fixation with the generation and utilization of a sodium ion gradient for ATP synthesis. PLoS One 7:e33439 (2012) doi:10.1371/journal.pone.0033439
- Schuchmann K and Muller V. Direct and reversible hydrogenation of CO2 to formate by a bacterial carbon dioxide reductase. Science 342:1382-5 (2013) doi:10.1126/science.1244758
- Schwarz FM et al. Hydrogenation of CO(2) at ambient pressure catalyzed by a highly active thermostable biocatalyst. Biotechnol Biofuels 11:237 (2018) doi:10.1186/s13068-018-1236-3
